Regulon: FMN regulon
Species: Deinococcus geothermalis DSM 11300
Database: RegPrecise 3
Biological process: Riboflavin biosynthesis
Effector: Flavin mononucleotide
Regulator family: RF00050
Regulog: FMN - Deinococcus-Thermus
Regulator type: RNA regulatory element
Size: 4 genes in 1 operons
Method: comparative genomics reconstruction; positions are relative to the first gene's start codon

Regulated operons:
- ribD-ribE-ribBA-ribH. Element: GCTTCCTTCGGGGCG... at -188 (score 87.5). Genes: ribD (Dgeo_0300): Diaminohydroxyphosphoribosylaminopyrimidine deaminase (EC 3.5.4.26) / 5-amino-6-(5-phosphoribosylamino)uracil reductase (EC 1.1.1.193); ribE (Dgeo_0301): Riboflavin synthase alpha chain (EC 2.5.1.9); ribBA (Dgeo_0302): 3,4-dihydroxy-2-butanone 4-phosphate synthase / GTP cyclohydrolase II (EC 3.5.4.25); ribH (Dgeo_0303): 6,7-dimethyl-8-ribityllumazine synthase (EC 2.5.1.9).
